Organism: Shewanella loihica (strain ATCC BAA-1088 / PV-4)

Sub-pathway: D-fructose 6-phosphate from N-acetylneuraminate
Step 5 of 5: Glucosamine-6-phosphate deaminase, gene nagB (Shew_0815), UniProt A3QB39, EC 3.5.99.6
  alpha-D-glucosamine 6-phosphate + H2O = beta-D-fructose 6-phosphate + NH4(+) [RHEA:12172]
  Function: Catalyzes the reversible isomerization-deamination of glucosamine 6-phosphate (GlcN6P) to form fructose 6-phosphate (Fru6P) and ammonium ion.
  Evidence for the pathway: by sequence model

Pathway: N-acetylneuraminate degradation (amino-sugar metabolism) in Shewanella loihica (strain ATCC BAA-1088 / PV-4).
